EC 3.1.1.34: lipoprotein lipase (BRENDA) (part 2 of 7)
Reaction: triacylglycerol + H2O = diacylglycerol + a carboxylate

Protein (continued):
- Lpl (Q06000) (precursor); Rattus norvegicus [Wu 2007]
- lpla (Q6P2U2); Danio rerio [Feng 2014]
- Q9W6Y2; Oncorhynchus mykiss [Lindberg 2002]

Natural substrates and products:
- lipoprotein lipase activity is required for normal cardiac metabolic compensation to hypertensive stress; Mus musculus [Yamashita 2008]
- lipoprotein lipase mediates hepatitis C virus cell entry and inhibits HCV infection; Homo sapiens, Bos taurus [Andreo 2007]
- lipoprotein lipase plays a central role in the removal of plasma triglyceride; Mus musculus [Yang 2007]
- plays a key role in the metabolism of the triglyceride-rich lipoproteins, namely chylomicrons and very-low-density lipoproteins; Homo sapiens, Rattus norvegicus, Bos taurus [Iverius 1986, Hayashi 1986, Parkin 1982]
- the enzyme is responsible for the harvesting of fatty acids from the triacylglycerols of circulating serum lipoproteins in those tissues that utilize these triacylglycerols; Rattus norvegicus [Clegg 1979]
- the obligatory step in the transport of triglyceride fatty acids from circulating chylomicrons and very low density lipoproteins into tissues is hydrolysis of triglyceride core in the lipoprotein particles by lipoprotein lipase; Gallus gallus, Rattus norvegicus [Sato 1997]
- triacylglycerol + H2O -> diacylglycerol + a carboxylate; Bos taurus, Homo sapiens, Oncorhynchus mykiss, Rattus norvegicus, Mus musculus, Burkholderia sp., Mus musculus C57BL/6J, Mus musculus BALB/c [Lambert 2000, Kidani 2002, Yamamoto 2003, Kokotos 2000, Esenabhalu 2002, Lindberg 2002, Hussain 2000, Ranganathan 2000, Roh 2001, Fan 2001, Haemmerle 2002, McIlhargey 2003, Zhang 2003, Lookene 2003, Keiper 2001, Rinninger 2001, McCoy 2002, Xu 2003, Davies 2001, Badia-Villanueva 2014, Kersten 2014, Lee 2015, Hayne 2017, Bruce 2018, Mahat 2016]
- triacylglycerol + H2O -> diacylglycerol + a carboxylate; further papers [Zemankova 2015, Heerwagen 2018, Soendergaard 2017, Fu 2015]
- triacylglycerol + H2O -> diacylglycerol + a carboxylate (lipoproteins with high triglyceride); Homo sapiens [Reimund 2017]
- very low density lipoprotein + H2O -> intermediate density lipoprotein + ?; Bos taurus [Shimizu 2010]

Substrates and products:
- enzymatic activity of cell-surface heparin-released LPL is measured using a phospholipid (PL)/3H-triolein substrate with human serum as a source of ApoC2; Mus musculus, Mus musculus C57BL/6J [Bruce 2018]
- glucose-headed surfactant (GHS)-treated lipoprotein lipase are determined for the hydrolysis or alcoholysis of p-nitrophenyl acetate; Burkholderia sp. [Oh 2016]
- hydrolysis of saturated monoacid triacylglycerol increases with increase of chain length as C16, C14, C12; Rattus norvegicus [Sato 1998]
- hydrolytic rate of C12 triacylglycerols is higher than C14 triacylglycerols and C16 triacylglycerol; Gallus gallus [Sato 1998]
- inverse relationship between the hydrolytic rate and the increased acyl-chain unsaturation of monoacid triacylglycerols: C18:1, C18:2, C18:3; Gallus gallus, Rattus norvegicus [Sato 1998]
- lipoprotein lipase (LPL) from Burkholderia species is also highly active in organic solvent if it is coated with both dextrin (D) and ionic surfactant (i) via lyophilization. Successful application of this LPL preparation (LPL-D1) to the dynamic kinetic resolution (DKR) of diarylmethanols including aryl heteroarylmethanols. Enzyme assay performing hydrolysis and alcoholysis of 4-nitrophenyl acetate. The enantioselectivity of LPL-D1 increases with increasing difference in size between two aryl groups at the hydroxymethine center of substrate. The enantioselectivity is low for monohalogenated phenyl acetate but increases significantly in the case that the halogen is substituted by a bulkier substituent such as isopropyl, tert-butyl or trimethylsilyl; Burkholderia sp. [Lee 2015]
- lipoprotein lipase hydrolyses the triacylglycerols secreted by the liver and, thus, allows the storage of lipids onto the extrahepatic tissue. Lipoprotein lipase appears to be an important factor for a large or moderate overfeeding induced liver steatosis in different genotypes of ducks; Anas platyrhynchos, Cairina moschata [Andre 2007]
- no absolute specificity for monolayers of triglycerides, hydrolysis of diglyceride monolayers at comparable rates; Rattus norvegicus [Chung 1977]
- the commercially cheaply available lipase lipoprotein (LPL) from Aspergillus niger efficiently catalyzes the Knoevenagel condensation of aromatic aldehydes with various active methylene compounds in good to excellent yields with Z configuration exclusively. Enzyme-catalyzed Knoevenagel condensation of 4-nitrobenzaldehyde and acetylacetone, optimization of reaction conditions for improved catalytic activity, method overview; Aspergillus niger [Ding 2015]
- the enzyme shows no activity toward cholesterol and high-density lipoprotein; Homo sapiens [Takahashi 2008]
- tic activity of cell-surface heparin-released LPL is measured using a phospholipid (PL)/3H-triolein substrate with human serum as a source of ApoC2; Homo sapiens [Bruce 2018]
- 1,2-di-O-lauryl-rac-glycero-3-(glutaric acid 6-methylresorufin ester) + H2O -> ? (DGGR, a synthetic substrate that produces a fluorescent signal upon hydrolysis); Homo sapiens [Hayne 2017]
- 1,2-ditetradecanoyl-3[9(1-pyrenyl)nonanoyl]glyceride + H2O -> ?; Bos taurus [Lambert 2000]
- 1,2-O-dilauryl-DL-glycero-3-glutaric acid-(6-methylresorufin ester) + H2O -> ?; Mus musculus, Bos taurus [Basu 2011]
- 1,2-O-dilauryl-rac-glycero-3-glutaric acid-(6'-methylresorufin) ester + H2O -> ?; Homo sapiens [Shan 2009]
- 1,3-dioleoyl-2[4(1-pyrenyl)butanoyl]glycerol + H2O -> ?; Bos taurus [Lambert 2000]
- 1-lauryl-2[9(1-pyrenyl) nonanoyl]phosphatidylcholine + H2O -> ?; Bos taurus [Lambert 2000]
- 1-myristol-2[9(1-pyrenyl)-nonanoyl]-phosphatidylcholine + H2O -> myristic acid + 2[9(1-pyrenyl)-nonanoyl]-phosphatidylcholine; Bos taurus [Lambert 2000]
- 1-myristoyl-2[9(1-pyrenyl)nonanoyl]diglyceride + H2O -> ?; Bos taurus [Lambert 2000]
- 1-myristoyl-2[9(1-pyrenyl)nonanoyl]phosphatidic acid + H2O -> ?; Bos taurus [Lambert 2000]
- 1-myristoyl-2[9(1-pyrenyl)nonanoyl]phosphatidylethanolamine + H2O -> ?; Bos taurus [Lambert 2000]
- 1-myristoyl-2[9(1pyrenyl)nonaoyl]phosphatidylcholine + H2O -> ?; Bos taurus [Lambert 2000]
- chylomicron + H2O -> ?; Gallus gallus, Rattus norvegicus, Homo sapiens, Mus musculus, Mus musculus ICR [Sato 1998, Gin 2008, Weinstein 2008, Chen 2008, Glisic 2008]
- chylomicrons + H2O -> ?; Homo sapiens, Rattus norvegicus, Bos taurus, Gallus gallus [Iverius 1986, Fielding 1974, Hoffmann 1996, Sato 1998]
- chylomicrons + H2O -> ? (wild-type enzyme and mutant enzymes); Bos taurus [Lookene 1997]
- EnzChek lipase substrate + H2O -> ? (a commercially available BODIPY, Dabcyl-labeled triglyceride analog substrate, C58H85BF2N6O6); Mus musculus, Bos taurus [Basu 2011]
- L-alpha-dimyristoylphosphatidylcholine + H2O -> ? (necessity of a lipid bilayer structure); Pseudomonas sp. [Kheirolomoom 1993]
- low-density lipoprotein + H2O -> ? (low activity); Homo sapiens [Takahashi 2008]
- p-nitrophenyl butyrate + H2O -> p-nitrophenol + butanoate; Bos taurus [Lookene 2003]
- p-nitrophenyl butyrate + H2O -> p-nitrophenol + butyric acid; Homo sapiens [Hoffmann 1996]
- phosphatidylcholine + H2O -> ?; Bos taurus [Yamamoto 2003]
- triacetin + H2O -> acetate + diacetin; Bos taurus [Lookene 2003]
- triacylglycerol + H2O -> diacylglycerol + a carboxylate; Mus musculus, Homo sapiens, Bos taurus [Yamashita 2008, Sakayama 2008, Chen 2009, Shan 2009, Pak-Dek 2008, Maingrette 2008, Goldberg 2009, Davies 2008]
- triacylglycerol + H2O -> diacylglycerol + a carboxylate (a 14C-triolein phosphatidylcholine-stabilized substrate containing ApoC2 is used for in vitro enzyme activity assays); Homo sapiens [Heerwagen 2018]
- triacylglycerol + H2O -> diacylglycerol + a carboxylate (catalyzes the hydrolysis of triglycerides in circulating chylomicrons and very-low density lipoproteins); Homo sapiens [Glisic 2008]
- triacylglycerol + H2O -> diacylglycerol + a carboxylate (from chylomicrons, lipoproteins isolated from human blood); Homo sapiens [Hayne 2017]
- triacylglycerol + H2O -> diacylglycerol + a carboxylate (the lipase substrate used is plasma or VLDL with or without added ligands, enzyme source is postheparin plasma, lipoproteins with high triglyceride); Homo sapiens [Reimund 2017]
- tributyrin + H2O -> ?; Rattus norvegicus, Homo sapiens [Fielding 1974, Keiper 2001]
- tributyrin + H2O -> ? (wild-type enzyme and mutant enzymes); Bos taurus [Lookene 1997]
- tributyrin + H2O -> butanoate + dibutyrin; Bos taurus [Lookene 2003]
- tricaprin + H2O -> ?; Rhizopus japonicus, Rhizopus japonicus KY 521 [Aisaka 1980]
- tricaproin + H2O -> ?; Rhizopus japonicus, Rhizopus japonicus KY 521 [Aisaka 1980]
- tricaprylin + H2O -> ?; Rhizopus japonicus, Rhizopus japonicus KY 521 [Aisaka 1980]
- tricaprylin + H2O -> capric acid + dicaprylin; Bos taurus [Lookene 2003]
- trioctanoin + H2O -> ?; Rattus norvegicus [Chung 1977]
- triolein + H2O -> ?; Homo sapiens, Bos taurus, Rattus norvegicus, Rhizopus japonicus, Rhizopus japonicus KY 521, Sus scrofa, Gallus gallus [Augustin 1978, Davis 1992, Dichek 1993, Connelly 1994, Iverius 1986, Hayashi 1986, Aisaka 1980, Chung 1977, Kinnunen 1976, Bensadoun 1974, Hoffmann 1996, Sato 1997, Cheng 1990, Yamamoto 2003, McIlhargey 2003, Keiper 2001]
- triolein + H2O -> dioleylglycerol + oleate (mutant D204 E, very low activity in presence of emulsifier Triton X-100 or phosphatidylcholine. In presence of phosphatidylethenolamine, phospatidylserine, and cardiolipin as emulsifier, triolein-hydrolizing activity of the mutant is higher than wild-type activity); Homo sapiens [Murano 2005]
- triolein + H2O -> oleate + diolein; Rattus norvegicus, Bos taurus, Mus musculus, Dicentrarchus labrax, Homo sapiens, Mus musculus ICR [Roh 2001, Lookene 2003, Kewalramani 2008, Unal 2008, Ricart-Jane 2008, Kim 2008, Jose Ibanez 2008, Boualga 2009, Tory 2008, Gin 2008, Weinstein 2008, Pak-Dek 2008, Chen 2008, Imamura 2008, Jensen 2008, Glisic 2008, Basu 2011, Wang 2011, Voss 2011]
- triolein + H2O -> oleate + diolein (10 mM of triolein with 5% (w/v) bovine serum albumin, 1% (w/v) Gum arabic, and acetonitrile show the optimum conditions for measuring LPL activity); Rattus norvegicus [Chou 2008]
- tripropionin + H2O -> propionate + dipropionin; Bos taurus [Lookene 2003]
- very low density lipoprotein + H2O -> ?; Rattus norvegicus, Mus musculus, Mus musculus ICR [Boualga 2009, Weinstein 2008, Chen 2008]
- very low density lipoprotein + H2O -> esterified oxylipins; Rattus norvegicus [Shearer 2008]
- very low density protein + H2O -> ?; Homo sapiens [Glisic 2008]
- very-low-density lipoprotein + H2O -> ?; Homo sapiens [Takahashi 2008]
- very-low-density lipoprotein + H2O -> intermediate-density lipoprotein + ?; Gallus gallus, Rattus norvegicus [Sato 1998, Sato 1997]
- very-low-density lipoproteins + H2O -> ?; Bos taurus, Homo sapiens, Rattus norvegicus, Gallus gallus [Connelly 1994, Iverius 1986, Hoffmann 1996, Sato 1998, Sato 1997]

References:
[Augustin 1978] Augustin, J.; Freeze, H.; Tejada, P.; Brown, W.V. A comparison of molecular properties of hepatic triglyceride lipase and lipoprotein lipase from human post-heparin plasma (1978), J. Biol. Chem., 253, 2912-2920.
[Davis 1992] Davis, R.C.; Wong, H.; Nikazy, J.; Wang, K.; Han, Q.; Schotz, M.C. Chimeras of hepatic lipase and lipoprotein lipase. Domain localization of enzyme-specific properties (1992), J. Biol. Chem., 267, 21499-21504.
[Dichek 1993] Dichek, H.L.; Parrott, C.; Ronan, R.; Brunzell, J.D.; Brewer, H.B.; Santamarina-Fojo, S. Functional characterization of a chimeric lipase genetically engineered from human lipoprotein lipase and human hepatic lipase (1993), J. Lipid Res., 34, 1393-1401.
[Lambert 2000] Lambert, D.A.; Smith, L.C.; Pownall, H.; Sparrow, J.T.; Nicolas, J.P.; Gotto, A.M. Hydrolysis of phospholipids by purified milk lipoprotein lipase. Effect of apoprotein CII, CIII, A and E, and synthetic fragments (2000), Clin. Chim. Acta, 291, 19-33.
[Connelly 1994] Connelly, P.W.; Maguire, G.F.; Vezina, C.; Hegele, R.A.; Kuksis, A. Kinetics of lipolysis of very low density lipoproteins by lipoprotein lipase. Importance of particle number and noncompetitive inhibition by particles with low triglyceride content (1994), J. Biol. Chem., 269, 20554-20560.
[Lookene 1997] Lookene, A.; Groot, N.B.; Kastelein, J.J.P.; Olivecrona, G.; Bruin, T. Mutation of tryptophan residues in lipoprotein lipase. Effects on stability, immunoreactivity, and catalytic properties (1997), J. Biol. Chem., 272, 766-772.
[Iverius 1986] Iverius, P.H.; Ístlund-Lindqvist, A.M. Preparation, characterization, and measurement of lipoprotein lipase (1986), Methods Enzymol., 129, 691-704.
[Hayashi 1986] Hayashi, R.; Tajima, S.; Yamamoto, A. Purification and characterization of lipoprotein lipase from human postheparin plasma and its comparison with purified bovine milk lipoprotein lipase (1986), J. Biochem., 100, 319-331.
[Parkin 1982] Parkin, S.M.; Speake, B.K.; Robinson, D.S. Purification and characterization of rat adipose tissue lipoprotein lipase (1982), Biochem. J., 207, 485-495.
[Aisaka 1980] Aisaka, K.; Terada, O. Purification and properties of lipoprotein lipase from Rhizopus japonicus (1980), Agric. Biol. Chem., 44, 799-805.
[Clegg 1979] Clegg, R.A. Lipoprotein lipase in lactating rat mammary tissue: purification, characterization and surface location on isolated mammary cells [proceedings (1979), Biochem. Soc. Trans., 7, 1053-1054.
[Chung 1977] Chung, J.; Scanu, A.M. Isolation, molecular properties, and kinetic characterization of lipoprotein lipase from rat heart (1977), J. Biol. Chem., 252, 4202-4209.
[Kinnunen 1976] Kinnunen, P.K.J.; Huttunen, J.K.; Ehnholm, C. Properties of purified bovine milk lipoprotein lipase (1976), Biochim. Biophys. Acta, 450, 342-351.
[Fielding 1974] Fielding, C.J.; Higgins, J.M. Lipoprotein lipase: comparative properties of the membrane-supported and solubilized enzyme species (1974), Biochemistry, 13, 4324-4330.
[Bensadoun 1974] Bensadoun, A.; Ehnholm, C.; Steinberg, D.; Brown, W.V. Purification and characterization of lipoprotein lipase from pig adipose tissue (1974), J. Biol. Chem., 249, 2220-2227.
[Hoffmann 1996] Hoffmann, M.H.; Stoffel, W. Construction and functional characterization of recombinant fusion proteins of human lipoprotein lipase and apolipoprotein CII (1996), Eur. J. Biochem., 237, 545-552.
[Kheirolomoom 1993] Kheirolomoom, A.; Yoshida, K.; Katoh, S.; Sada, E. Effects of reconstitution of membrane-bound lipoprotein lipase and dispersity of substrate on its reaction characteristics (1993), J. Ferment. Bioeng., 75, 178-181.
[Sato 1998] Sato, K.; Suzuki, K.; Akiba, Y. Species differences in substrate specificity of lipoprotein lipase purified from chicken and rats (1998), Comp. Biochem. Physiol. A, 119, 569-573.
[Sato 1997] Sato, K.; Akiba, Y.; Horiguchi, M. Species differences between chickens and rats in chemical properties of adipopse tissue lipoprotein lipase (1997), Comp. Biochem. Physiol. A, 118, 855-858.
[Cheng 1990] Cheng, Q.; Blackett, P.; Jackson, K.W.; McConathy, W.J.; Wang, C.S. C-terminal domain of apolipoprotein CII as both activator and competitive inhibitor of lipoprotein lipase (1990), Biochem. J., 269, 403-407.
[Kidani 2002] Kidani, T.; Sakayama, K.; Masuno, H.; Takubo, N.; Matsuda, Y.; Okuda, H.; Yamamoto, H. Active-dimeric form of lipoprotein lipase increases in the adipose tissue of patients with rheumatoid arthritis treated with prednisolone (2002), Biochim. Biophys. Acta, 1584, 31-36.
[Yamamoto 2003] Yamamoto, M.; Morita, S.Y.; Kumon, M.; Kawabe, M.; Nishitsuji, K.; Saito, H.; Vertut-Doi, A.; Nakano, M.; Handa, T. Effects of plasma apolipoproteins on lipoprotein lipase-mediated lipolysis of small and large lipid emulsions (2003), Biochim. Biophys. Acta, 1632, 31-39.
[Kokotos 2000] Kokotos, G.; Kotsovolou, S.; Constantinou-Kokotou, V.; Wu, G.; Olivecrona, G. Inhibition of lipoprotein lipase by alkanesulfonyl fluorides (2000), Bioorg. Med. Chem. Lett., 10, 2803-2806.
[Esenabhalu 2002] Esenabhalu, V.E.; Cerimagic, M.; Malli, R.; Osibow, K.; Levak-Frank, S.; Frieden, M.; Sattler, W.; Kostner, G.M.; Zechner, R.; Graier, W.F. Tissue-specific expression of human lipoprotein lipase in the vascular system affects vascular reactivity in transgenic mice (2002), Br. J. Pharmacol., 135, 143-154.
[Lindberg 2002] Lindberg, A.; Olivecrona, G. Lipoprotein lipase from rainbow trout differs in several respects from the enzyme in mammals (2002), Gene, 292, 213-223.
[Hussain 2000] Hussain, M.M.; Obunike, J.C.; Shaheen, A.; Hussain, M.J.; Shelness, G.S.; Goldberg, I.J. High affinity binding between lipoprotein lipase and lipoproteins involves multiple ionic and hydrophobic interactions, does not require enzyme activity, and is modulated by glycosaminoglycans (2000), J. Biol. Chem., 275, 29324-29330.
[Ranganathan 2000] Ranganathan, G.; Li, C.; Kern, P.A. The translational regulation of lipoprotein lipase in diabetic rats involves the 3'-untranslated region of the lipoprotein lipase mRNA (2000), J. Biol. Chem., 275, 40986-40991.
[Roh 2001] Roh, C.; Roduit, R.; Thorens, B.; Fried, S.; Kandror, K.V. Lipoprotein lipase and leptin are accumulated in different secretory compartments in rat adipocytes (2001), J. Biol. Chem., 276, 35990-35994.
[Fan 2001] Fan, J.; Unoki, H.; Kojima, N.; Sun, H.; Shimoyamada, H.; Deng, H.; Okazaki, M.; Shikama, H.; Yamada, N.; Watanabe, T. Overexpression of lipoprotein lipase in transgenic rabbits inhibits diet-induced hypercholesterolemia and atherosclerosis (2001), J. Biol. Chem., 276, 40071-40079.
[Haemmerle 2002] Haemmerle, G.; Zimmermann, R.; Strauss, J.G.; Kratky, D.; Riederer, M.; Knipping, G.; Zechner, R. Hormone-sensitive lipase deficiency in mice changes the plasma lipid profile by affecting the tissue-specific expression pattern of lipoprotein lipase in adipose tissue and muscle (2002), J. Biol. Chem., 277, 12946-12952.
[McIlhargey 2003] McIlhargey, T.L.; Yang, Y.; Wong, H.; Hill, J.S. Identification of a lipoprotein lipase cofactor-binding site by chemical cross-linking and transfer of apolipoprotein C-II-responsive lipolysis from lipoprotein lipase to hepatic lipase (2003), J. Biol. Chem., 278, 23027-23035.
[Zhang 2003] Zhang, L.; Wu, G.; Tate, C.G.; Lookene, A.; Olivecrona, G. Calreticulin promotes folding/dimerization of human lipoprotein lipase expressed in insect cells (sf21) (2003), J. Biol. Chem., 278, 29344-29351.
[Lookene 2003] Lookene, A.; Zhang, L.; Tougu, V.; Olivecrona, G. 1,1'-bis(anilino)-4-,4'-bis(naphtalene)-8,8'-disulfonate acts as an inhibitor of lipoprotein lipase and competes for binding with apolipoprotein CII (2003), J. Biol. Chem., 278, 37183-37194.
[Keiper 2001] Keiper, T.; Schneider, J.G.; Dugi, K.A. Novel site in lipoprotein lipase (LPL415-438) essential for substrate interaction and dimer stability (2001), J. Lipid Res., 42, 1180-1186.
[Rinninger 2001] Rinninger, F.; Brundert, M.; Brosch, I.; Donarski, N.; Budzinski, R.M.; Greten, H. Lipoprotein lipase mediates an increase in selective uptake of HDL-associated cholesteryl esters by cells in culture independent of scavenger receptor BI (2001), J. Lipid Res., 42, 1740-1751.
[McCoy 2002] McCoy, M.G.; Sun, G.S.; Marchadier, D.; Maugeais, C.; Glick, J.M.; Rader, D.J. Characterization of the lipolytic activity of endothelial lipase (2002), J. Lipid Res., 43, 921-929.
[Xu 2003] Xu, X.; Storkson, J.; Kim, S.; Sugimoto, K.; Park, Y.; Pariza, M.W. Short-term intake of conjugated linoleic acid inhibits lipoprotein lipase and glucose metabolism but does not enhance lipolysis in mouse adipose tissue (2003), J. Nutr., 133, 663-667.
[Davies 2001] Davies, P.J.; Berry, S.A.; Shipley, G.L.; Eckel, R.H.; Hennuyer, N.; Crombie, D.L.; Ogilvie, K.M.; Peinado-Onsurbe, J.; Fievet, C.; Leibowitz, M.D.; Heyman, R.A.; Auwerx, J. Metabolic effects of rexinoids: tissue-specific regulation of lipoprotein lipase activity (2001), Mol. Pharmacol., 59, 170-176.
[Murano 2005] Murano, T.; Sako, T.; Oikawa, S.; Shirai, K. The recovery of dysfunctional lipoprotein lipase (Asp204-Glu) activity by modification of substrate (2005), Atherosclerosis, 183, 101-107.
[Wu 2007] Wu, G.; Zhang, L.; Gupta, J.; Olivecrona, G.; Olivecrona, T. A transcription-dependent mechanism, akin to that in adipose tissue, modulates lipoprotein lipase activity in rat heart (2007), Am. J. Physiol. Endocrinol. Metab., 293, E908-E915.
[Andreo 2007] Andreo, U.; Maillard, P.; Kalinina, O.; Walic, M.; Meurs, E.; Martinot, M.; Marcellin, P.; Budkowska, A. Lipoprotein lipase mediates hepatitis C virus (HCV) cell entry and inhibits HCV infection (2007), Cell. Microbiol., 9, 2445-2456.
[Andre 2007] Andre, J.M.; Guy, G.; Gontier-Latonnelle, K.; Bernadet, M.D.; Davail, B.; Hoo-Paris, R.; Davail, S. Influence of lipoprotein-lipase activity on plasma triacylglycerol concentration and lipid storage in three genotypes of ducks (2007), Comp. Biochem. Physiol. A, 148A, 899-902.
[Yang 2007] Yang, J.Y.; Koo, J.H.; Yoon, H.Y.; Lee, J.H.; Park, B.H.; Kim, J.S.; Chi, M.S.; Park, J.W. Effect of scopoletin on lipoprotein lipase activity in 3T3-L1 adipocytes (2007), Int. J. Mol. Med., 20, 527-531.
[Kewalramani 2008] Kewalramani, G.; Puthanveetil, P.; Kim, M.S.; Wang, F.; Lee, V.; Hau, N.; Beheshti, E.; Ng, N.; Abrahani, A.; Rodrigues, B. Acute dexamethasone-induced increase in cardiac lipoprotein lipase requires activation of both Akt and stress kinases (2008), Am. J. Physiol. Endocrinol. Metab., 295, E137-E147.
[Yamashita 2008] Yamashita, H.; Bharadwaj, K.G.; Ikeda, S.; Park, T.S.; Goldberg, I.J. Cardiac metabolic compensation to hypertension requires lipoprotein lipase (2008), Am. J. Physiol. Endocrinol. Metab., 295, E705-E713.
[Sakayama 2008] Sakayama, K.; Kidani, T.; Tanji, N.; Yamamoto, H.; Masuno, H. The synthesis and activity of lipoprotein lipase in the subcutaneous adipose tissue of patients with musculoskeletal sarcomas (2008), Anticancer Res., 28, 2081-2086.
[Takahashi 2008] Takahashi, M.; Hiyama, Y.; Yokoyama, M.; Yu, S.; Hu, Y.; Melford, K.; Bensadoun, A.; Goldberg, I.J. In vivo arterial lipoprotein lipase expression augments inflammatory responses and impairs vascular dilatation (2008), Arterioscler. Thromb. Vasc. Biol., 28, 455-462.
[Unal 2008] Unal, R.; Pokrovskaya, I.; Tripathi, P.; Monia, B.P.; Kern, P.A.; Ranganathan, G. Translational regulation of lipoprotein lipase in adipocytes: depletion of cellular protein kinase Calpha activates binding of the C subunit of protein kinase A to the 3-untranslated region of the lipoprotein lipase mRNA (2008), Biochem. J., 413, 315-322.
[Chou 2008] Chou, Y.C.; Tsai, Y.C.; Chen, C.M.; Chen, S.M.; Lee, J.A. Determination of lipoprotein lipase activity in post heparin plasma of streptozotocin-induced diabetic rats by high-performance liquid chromatography with fluorescence detection (2008), Biomed. Chromatogr., 22, 502-510.
[Ricart-Jane 2008] Ricart-Jane, D.; Casanovas, A.; Jane, N.; Gonzalez, M.A.; Buira-Morell, I.; Ribera, J.; Llobera, M.; Lopez-Tejero, M.D. Nitric oxide and the release of lipoprotein lipase from white adipose tissue (2008), Cell. Physiol. Biochem., 22, 525-530.
[Kim 2008] Kim, M.S.; Wang, F.; Puthanveetil, P.; Kewalramani, G.; Hosseini-Beheshti, E.; Ng, N.; Wang, Y.; Kumar, U.; Innis, S.; Proud, C.G.; Abrahani, A.; Rodrigues, B. Protein kinase D is a key regulator of cardiomyocyte lipoprotein lipase secretion after diabetes (2008), Circ. Res., 103, 252-260.
[Jose Ibanez 2008] Jose Ibanez, A.; Peinado-Onsurbe, J.; Sanchez, E.; Cerda-Reverter, J.M.; Prat, F. Lipoprotein lipase (LPL) is highly expressed and active in the ovary of European sea bass (Dicentrarchus labrax L.), during gonadal development (2008), Comp. Biochem. Physiol. A, 150, 347-354.
[Boualga 2009] Boualga, A.; Prost, J.; Taleb-Senouci, D.; Krouf, D.; Kharoubi, O.; Lamri-Senhadji, M.; Belleville, J.; Bouchenak, M. Purified chickpea or lentil proteins impair VLDL metabolism and lipoprotein lipase activity in epididymal fat, but not in muscle, compared to casein, in growing rats (2009), Eur. J. Nutr., 48, 162-169.
[Chen 2009] Chen, P.; Jou, Y.S.; Fann, C.S.; Chen, J.W.; Chung, C.M.; Lin, C.Y.; Wu, S.Y.; Kang, M.J.; Chen, Y.C.; Jong, Y.S.; Lo, H.M.; Kang, C.S.; Chen, C.C.; Chang, H.C.; Huang, N.K.; Wu, Y.L.; Pan, W.H. Lipoprotein lipase variants associated with an endophenotype of hypertension: hypertension combined with elevated triglycerides (2009), Hum. Mutat., 30, 49-55.
[Tory 2008] Tory, R.; Sachs-Barrable, K.; Hill, J.S.; Wasan, K.M. Cyclosporine A and rapamycin induce in vitro cholesteryl ester transfer protein activity, and suppress lipoprotein lipase activity in human plasma (2008), Int. J. Pharm., 358, 219-223.
[Gin 2008] Gin, P.; Yin, L.; Davies, B.S.; Weinstein, M.M.; Ryan, R.O.; Bensadoun, A.; Fong, L.G.; Young, S.G.; Beigneux, A.P. The acidic domain of GPIHBP1 is important for the binding of lipoprotein lipase and chylomicrons (2008), J. Biol. Chem., 283, 29554-29562.
[Weinstein 2008] Weinstein, M.M.; Yin, L.; Beigneux, A.P.; Davies, B.S.; Gin, P.; Estrada, K.; Melford, K.; Bishop, J.R.; Esko, J.D.; Dallinga-Thie, G.M.; Fong, L.G.; Bensadoun, A.; Young, S.G. Abnormal patterns of lipoprotein lipase release into the plasma in GPIHBP1-deficient mice (2008), J. Biol. Chem., 283, 34511-34518.
[Shan 2009] Shan, L.; Yu, X.C.; Liu, Z.; Hu, Y.; Sturgis, L.T.; Miranda, M.L.; Liu, Q. The angiopoietin-like proteins ANGPTL3 and ANGPTL4 inhibit lipoprotein lipase activity through distinct mechanisms (2009), J. Biol. Chem., 284, 1419-1424.
[Pak-Dek 2008] Pak-Dek, M.S.; Abdul-Hamid, A.; Osman, A.; Soh, C.S. Inhibitory effect of Morinda citrifolia L. on lipoprotein lipase activity (2008), J. Food Sci., 73, C595-C598.
[Chen 2008] Chen, G.; Luo, Y.; Ji, B.; Li, B.; Guo, Y.; Li, Y.; Su, W.; Xiao, Z. Effect of polysaccharide from Auricularia auricula on blood lipid metabolism and lipoprotein lipase activity of ICR mice fed a cholesterol-enriched diet (2008), J. Food Sci., 73, H103-H108.
[Imamura 2008] Imamura, S.; Kobayashi, J.; Nakajima, K.; Sakasegawa, S.; Nohara, A.; Noguchi, T.; Kawashiri, M.A.; Inazu, A.; Deeb, S.S.; Mabuchi, H.; Brunzell, J.D. A novel method for measuring human lipoprotein lipase and hepatic lipase activities in postheparin plasma (2008), J. Lipid Res., 49, 1431-1437.
[Maingrette 2008] Maingrette, F.; Li, L.; Renier, G. C-reactive protein enhances macrophage lipoprotein lipase expression (2008), J. Lipid Res., 49, 1926-1935.
[Jensen 2008] Jensen, D.R.; Knaub, L.A.; Konhilas, J.P.; Leinwand, L.A.; MacLean, P.S.; Eckel, R.H. Increased thermoregulation in cold-exposed transgenic mice overexpressing lipoprotein lipase in skeletal muscle: an avian phenotype? (2008), J. Lipid Res., 49, 870-879.
[Goldberg 2009] Goldberg, I.G.; Eckel, R.H.; Abumrad, N.A. Regulation of fatty acid uptake into tissues: lipoprotein lipase- and CD36-mediated pathways (2009), J. Lipid Res., 50, S86-S90.
[Davies 2008] Davies, B.S.; Waki, H.; Beigneux, A.P.; Farber, E.; Weinstein, M.M.; Wilpitz, D.C.; Tai, L.J.; Evans, R.M.; Fong, L.G.; Tontonoz, P.; Young, S.G. The expression of GPIHBP1, an endothelial cell binding site for lipoprotein lipase and chylomicrons, is induced by peroxisome proliferator-activated receptor-gamma (2008), Mol. Endocrinol., 22, 2496-2504.
[Shearer 2008] Shearer, G.C.; Newman, J.W. Lipoprotein lipase releases esterified oxylipins from very low-density lipoproteins (2008), Prostaglandins Leukot. Essent. Fatty Acids, 79, 215-222.
[Glisic 2008] Glisic, S.; Arrigo, P.; Alavantic, D.; Perovic, V.; Prljic, J.; Veljkovic, N. Lipoprotein lipase: A bioinformatics criterion for assessment of mutations as a risk factor for cardiovascular disease (2008), Proteins Struct. Funct. Bioinform., 70, 855-862.
[Basu 2011] Basu, D.; Manjur, J.; Jin, W. Determination of lipoprotein lipase activity using a novel fluorescent lipase assay (2011), J. Lipid Res., 52, 826-832.
[Wang 2011] Wang, Y.; Tong, J.; Li, S.; Zhang, R.; Chen, L.; Wang, Y.; Zheng, M.; Wang, M.; Liu, G.; Dai, Y.; Zhao, Y.; Li, N. Over-expression of human lipoprotein lipase in mouse mammary glands leads to reduction of milk triglyceride and delayed growth of suckling pups (2011), PLoS ONE, 6, e20895.
[Voss 2011] Voss, C.V.; Davies, B.S.; Tat, S.; Gin, P.; Fong, L.G.; Pelletier, C.; Mottler, C.D.; Bensadoun, A.; Beigneux, A.P.; Young, S.G. Mutations in lipoprotein lipase that block binding to the endothelial cell transporter GPIHBP1 (2011), Proc. Natl. Acad. Sci. USA, 108, 7980-7984.
[Shimizu 2010] Shimizu, Y.; Hishiki, T.; Sugiyama, K.; Ogawa, K.; Funami, K.; Kato, A.; Ohsaki, Y.; Fujimoto, T.; Takaku, H.; Shimotohno, K. Lipoprotein lipase and hepatic triglyceride lipase reduce the infectivity of hepatitis C virus (HCV) through their catalytic activities on HCV-associated lipoproteins (2010), Virology, 407, 152-159.
[Badia-Villanueva 2014] Badia-Villanueva, M.; Carulla, P.; Carrascal, M.; Abian, J.; Llobera, M.; Casanovas, A.; Dolores Lopez-Tejero, M. Lipoprotein lipase isoelectric point isoforms in humans (2014), Biochem. Biophys. Res. Commun., 445, 480-485.
[Kersten 2014] Kersten, S. Physiological regulation of lipoprotein lipase (2014), Biochim. Biophys. Acta, 1841, 919-933.
[Feng 2014] Feng, D.; Huang, Q.Y.; Liu, K.; Zhang, S.C.; Liu, Z.H. Comparative studies of zebrafish Danio rerio lipoprotein lipase (lpl) and hepatic lipase (lipc) genes belonging to the lipase gene family: evolution and expression pattern (2014), J. Fish Biol., 85, 329-342.
[Lee 2015] Lee, J.; Oh, Y.; Choi, Y.; Choi, E.; Kim, K.; Park, J.; Kim, M. Dynamic kinetic resolution of diarylmethanols with an activated lipoprotein lipase (2015), ACS Catal., 5, 683-689 .
[Hayne 2017] Hayne, C.K.; Lafferty, M.J.; Eglinger, B.J.; Kane, J.P.; Neher, S.B. Biochemical analysis of the lipoprotein lipase truncation variant, LPLS447X, reveals increased lipoprotein uptake (2017), Biochemistry, 56, 525-533 .
[Ding 2015] Ding, Y.; Ni, X.; Gu, M.; Li, S.; Huang, H.; Hu, Y. Knoevenagel condensation of aromatic aldehydes with active methylene compounds catalyzed by lipoprotein lipase (2015), Catal. Commun., 64, 101-104 .
[Bruce 2018] Bruce, K.D.; Gorkhali, S.; Given, K.; Coates, A.M.; Boyle, K.E.; Macklin, W.B.; Eckel, R.H. Lipoprotein lipase is a feature of alternatively-activated microglia and may facilitate lipid uptake in the CNS during demyelination (2018), Front. Mol. Neurosci., 11, 57 .
[Reimund 2017] Reimund, M.; Kovrov, O.; Olivecrona, G.; Lookene, A. Lipoprotein lipase activity and interactions studied in human plasma by isothermal titration calorimetry (2017), J. Lipid Res., 58, 279-288 .
[Oh 2016] Oh, Y.; Choi, Y.; Yun, I.; Lee, E.; Kim, K.; Kim, M. Nearly aqueous-like activity of lipoprotein lipase treated with glucose-headed surfactant in organic solvent (2016), J. Mol. Catal. B, 134, 148-153 .
[Mahat 2016] Mahat, B.; Chasse, E.; Mauger, J.F.; Imbeault, P. Effects of acute hypoxia on human adipose tissue lipoprotein lipase activity and lipolysis (2016), J. Transl. Med., 14, 212 .
[Zemankova 2015] Zemankova, K.; Makoveichuk, E.; Vlasakova, Z.; Olivecrona, G.; Kovar, J. Acute alcohol consumption downregulates lipoprotein lipase activity in vivo (2015), Metab. Clin. Exp., 64, 1592-1596 .
[Heerwagen 2018] Heerwagen, M.J.R.; Gumina, D.L.; Hernandez, T.L.; Van Pelt, R.E.; Kramer, A.W.; Janssen, R.C.; Jensen, D.R.; Powell, T.L.; Friedman, J.E.; Winn, V.D.; Barbour, L.A. Placental lipoprotein lipase activity is positively associated with newborn adiposity (2018), Placenta, 64, 53-60 .
[Soendergaard 2017] Soendergaard, E.; Andersen, I.R.; Soerensen, L.P.; Gormsen, L.C.; Nielsen, S. Lipoprotein lipase activity does not predict very low-density lipoprotein-triglyceride fatty acid oxidation during exercise (2017), Scand. J. Med. Sci. Sports, 27, 474-481 .
[Fu 2015] Fu, Z.; Abou-Samra, A.B.; Zhang, R. A lipasin/Angptl8 monoclonal antibody lowers mouse serum triglycerides involving increased postprandial activity of the cardiac lipoprotein lipase (2015), Sci. Rep., 5, 18502 .